Deacetylcephalosporin C (cpd01995) in ModelSEED biochemistry

formula C14H18N3O7S, charge -1, mass 372.0; SMILES [NH3+][C@H](CCCC(=O)N[C@@H]1C(=O)N2C(C(=O)[O-])=C(CO)CS[C@H]12)C(=O)[O-]; InChIKey XWCFYHBHOFBVIV-JWKOBGCHSA-M

Synonyms: (6R,7R)-7-{[(5R)-5-azaniumyl-5-carboxylatopentanoyl]amino}-3-(hydroxymethyl)-8-oxo-5-thia-1-azabicyclo[4.2.0]oct-2-ene-2-carboxylate; deacetylcephalosporin C anion; deacetylcephalosporin-C

KEGG C03112; MetaCyc DEACETYLCEPHALOSPORIN-C; ChEBI 58366

Formed in:
- H2O + Cephalosporin C => Acetate + H+ + Deacetylcephalosporin C (rxn02196, EC 3.1.1.41)
- CoA + Cephalosporin C <=> Acetyl-CoA + Deacetylcephalosporin C (rxn02198, EC 2.3.1.175)
- 2 2-Oxoglutarate + Penicillin N => H2O + 2 CO2 + 2 Succinate + Deacetylcephalosporin C (rxn03543)
- O2 + 2-Oxoglutarate + DAOC => CO2 + Succinate + Deacetylcephalosporin C (rxn03544, EC 1.14.11.26)
- 2 O2 + 2 2-Oxoglutarate + Penicillin N => H2O + 2 CO2 + 2 Succinate + Deacetylcephalosporin C (rxn06888)
Consumed in:
- Carbamoylphosphate + Deacetylcephalosporin C => Phosphate + O-Carbamoyl-deacetylcephalosporin C (rxn03545, EC 2.1.3.7)